MNXR136537: rbs_555

Reaction: sucrose [side 1] + SacP-EIIBC-phosphate [side 2] = sucrose 6(F)-phosphate [side 2] + SacP-EIIBC [side 2]
Not balanced or not checked. Transport between compartments.
Compounds:
- sucrose (MNXM1104180; chebi:17992), C12H22O11, charge 0, SMILES OC[C@H]1O[C@@](CO)(O[C@H]2O[C@H](CO)[C@@H](O)[C@H](O)[C@H]2O)[C@@H](O)[C@@H]1O
- SacP-EIIBC-phosphate (MNXM7759; seedM:cpd16159)
- sucrose 6(F)-phosphate (MNXM725918; chebi:57723), C12H21O14P, charge -2, SMILES O=P([O-])([O-])OC[C@H]1O[C@@](CO)(O[C@H]2O[C@H](CO)[C@@H](O)[C@H](O)[C@H]2O)[C@@H](O)[C@@H]1O
- SacP-EIIBC (MNXM7758; seedM:cpd16158)

The same reaction in each source database:
- ModelSEED rxn11181 (rbs_555): Sucrose [inside] + SacP-EIIBC-phosphate [outside] = 6-Phosphosucrose [outside] + SacP-EIIBC [outside]
